Organism: Homo sapiens
Source: CORUM
Cell line: HEK293T cells
Purification: coimmunoprecipitation; pull down
Reference: PMID 19561074

Subunits (3):
- DVL1 (dishevelled segment polarity protein 1): Segment polarity protein dishevelled homolog DVL-1
- PI4K2A (phosphatidylinositol 4-kinase type 2 alpha): Phosphatidylinositol 4-kinase type 2-alpha
- PIP5K1B (phosphatidylinositol-4-phosphate 5-kinase type 1 beta): Phosphatidylinositol 4-phosphate 5-kinase type-1 beta

Complex: DVL1-PIP5K1B-PI4K2A complex
In a coimmunoprecipitation experiment PI4K2A, PIP5K1B proteins were pulled down with Dvl in HEK293T cells. Wnt promotes the formation of this Dvl, PI4K2A, and PIP5K1B complex as Wnt3a is able to induce the binding of Dvl to the PIP5K1B and PI4K2A complex, leading to a more stable interaction between PIP5K1B and PI4K2A.
Synonyms: Dsh-PIP5K1B-PI4K2A complex
Functions: phosphatidylinositol kinase activity
